Organism: Escherichia coli K-12 MG1655
Source: EcoCyc 27.1

Reaction steps:
1. acetyl-CoA + a [carboxyl-carrier protein dimer]-N6-carboxybiotinyl-L-lysine => malonyl-CoA + a [biotin carboxyl-carrier-protein dimer]-N6-biotinyl-L-lysine (EC 2.1.3.15)
   enzyme: acetyl-CoA carboxyltransferase, encoded by accD (b2316) + accA (b0185); inhibited by dethiobiotin (noncompetitive), a pyrrolidine dione, moiramide B (competitive), an acyl-[acp]; Km acetyl-CoA 18 µM, malonyl-CoA 100 µM, a [biotin carboxyl-carrier-protein dimer]-N6-biotinyl-L-lysine 450 µM, malonyl-CoA 40 µM; evidence: experimental, PMID 19965770, 9668099, 10542197, 11157970, 11883946, 16707089. Note: The enzyme was first purified from E. coli B [PMID 4868901, 4901473, 4942182, 4154089, 4154091]. The reaction is reversible in vitro and is usually assayed in the decarboxylation direction, but it proceeds in the direction of malonyl-CoA production in vivo. A bisubstrate analog inhibitor has been synthesized and tested [PMID 11883946].  Acetyl-CoA carboxylase is inhibited by acylated derivatives of ACP. The inhibition is of a mixed type, i.e. a combination of competitive and noncompetitive inhibition. The competitive nature of the inhibition suggests an interaction with the acetyl-CoA binding site. This in turn suggests that the acyl-ACP is binding with the acetyl-CoA carboxyltransferase component of the enzyme complex. [PMID 11157970]
2. a holo-[acyl-carrier protein] + malonyl-CoA => a malonyl-[acp] + coenzyme A (EC 2.3.1.39)
   enzyme: [acyl-carrier-protein] S-malonyltransferase, encoded by fabD (b1092); inhibited by a malonyl-[acp] (competitive), acetyl-CoA (competitive), iodoacetamide, p-chloromercuribenzoate, coenzyme A (competitive), N-ethylmaleimide; Km methylmalonyl-CoA 580 µM, a holo-[acyl-carrier protein] 40 µM, malonyl-CoA 60 µM, a holo-[acyl-carrier protein] 25 µM, malonyl-CoA 19 µM, malonyl-CoA 11 µM; kcat methylmalonyl-CoA 1000 /s, a holo-[acyl-carrier protein] 2600 /s, malonyl-CoA 2100 /s; evidence: experimental, PMID 4563767, 4612036, 1314802, 8034061, 7592873, 12842120, 20080587, 22042840, 27642613, 29075826. Note: The enzyme was first purified from E. coli B strains [PMID 5330116, 4934182, 4584822, 4584823].  The enzymatic reaction is reversible in vitro; the equilibrium constant was measured at 2.33 with partially purified enzyme and reactants [PMID 5330116] and 0.018 (i.e. favoring malonyl-CoA formation) with more highly purified enzyme and reactants [PMID 4934182].
3. acetyl-CoA + a malonyl-[acp] + H+ => an acetoacetyl-[acp] + coenzyme A + CO2 (EC 2.3.1.180)
   enzyme: β-ketoacyl-ACP synthase, encoded by fabH (b1091); inhibited by an acyl-[acp], an acyl-[acp] (competitive), thiolactomycin, butanoyl-CoA (competitive); evidence: experimental, PMID 1551888
4. a holo-[acyl-carrier protein] + acetyl-CoA <=> an acetyl-[acp] + coenzyme A (EC 2.3.1.38)
   enzyme: acetyl-CoA:ACP transacylase, encoded by fabH (b1091); inhibited by thiolactomycin, iodoacetamide, coenzyme A (competitive), pantetheine (competitive), N-ethylmaleimide; evidence: experimental, PMID 1551888. Note: Acetyl-CoA can be converted into acetyl-ACP by the ACP S-acetyltransferase enzyme. The resulting acetyl-ACP can serve as the primer when alternative condensing enzymes such as KASI participate in the initiation of fatty acid production [PMID 8246839]. Both transacylase and KASIII activities are carried out by the same protein, coded for by the fabH gene [PMID 1551888].
5. a malonyl-[acp] + an acetyl-[acp] + H+ => a holo-[acyl-carrier protein] + an acetoacetyl-[acp] + CO2 (EC 2.3.1.41, 2.3.1.179)
   enzyme: acetoacetyl-[acp] synthase, encoded by fabB (b2323); inhibited by iodoacetamide, cerulenin, thiolactomycin; evidence: experimental, PMID 8910376. Note: The enzyme was initially purified from E. coli B [PMID 4901371, 237914].
   enzyme: acetoacetyl-[acp] synthase, encoded by fabF (b1095); inhibited by cerulenin, thiolactomycin; evidence: experimental, PMID 237914
6. a malonyl-[acp] + H+ => an acetyl-[acp] + CO2 (EC 4.1.1)
   enzyme: malonyl-ACP decarboxylase, encoded by fabB (b2323); evidence: experimental, PMID 11502177, 5027749, 16441657. Note: Malonyl-ACP decarboxylase is an alternate reaction catalyzed by the enzyme. The only precursor required is malonyl-ACP. After decarboxylation with acetyl-ACP produced, the malonyl-ACP and acetyl-ACP are condensed using the other activity of the enzyme [PMID 5027749].

Genes (7): accD, accA, fabD, fabH, fabB, fabF, acpP

This is the pathway superpathway of fatty acid biosynthesis initiation

Identifier: FASYN-INITIAL-PWY
Pathway class: Fatty Acid Biosynthesis Initiation
Part of: superpathway of fatty acid biosynthesis I (E. coli)
Sub-pathways: fatty acid biosynthesis initiation (type II); fatty acid biosynthesis initiation III; fatty acid biosynthesis initiation II
Linked pathways: fatty acid elongation -- saturated
Evidence: experimental

Summary:
Fatty acids are key building blocks for the phospholipid components of cell membranes and are determinants of intracellular communication, in the form of lipid second messengers [PMID 11094259], and fatty acyl moieties of proteins that modify their location and function [PMID 10446384].

The initial steps in fatty acid biosynthesis catalyze the production of the first major intermediate, acetoacetyl-ACP, from the precursor acetyl-CoA. There are several alternate ways to generate this intermediate from acetyl-CoA, which involve some combination of the intermediates malonyl-CoA, a malonyl-[acp], and acetyl-ACP. These early reactions in the biosynthesis of fatty acids can use either ACP-MONOMER (ACP) or coenzyme A to activate intermediates. The pathway illustrated here depicts the use of ACP-MONOMER compounds for this purpose.
